Caption: Schematic of HER-2 structure, activation, and signalling. (a) HER-2 is a single transmembrane cell surface receptor with extracellular, transmembrane, and intracellular regions. The extracellular region comprises of two ligand-binding domains (L I and L II) and two cysteine-rich domains (C I and C II) []. Intracellularly, HER-2 receptors have intrinsic tyrosine kinase activity (TK). (b) HER-2 does not bind ligands but is activated by forming heterodimers with other ErbB receptors via interaction at the cysteine-rich domains. This results in autophosphorylation of the tyrosine kinase domains and induction of downstream signalling. Normal signalling includes stimulation of the PI3K/AKT pathway which induces survival mechanisms and inhibits apoptosis, whilst the RAS/RAF/MEK/MAPK pathway stimulates cell proliferation [].
Paper: Clinical Significance of HER-2 Splice Variants in Breast Cancer Progression and Drug Resistance. Claire Jackson, et al. Int J Cell Biol. 2013;2013:973584. PMC3713377, F2
Pathway figure: HER-2 structure, activation, and signalling
